Reaction: 2-keto-4-pentenoate (MNXM1364413) + H(+) (MNXM1) + NH4(+) (MNXM729302) + chloride (MNXM735978) = L-2-amino-4-chloropent-4-enoate (MNXM4023) + H2O (WATER)
Mass and charge balanced.

The same reaction in each source database:
- ModelSEED: H2O + L-2-Amino-4-chloropent-4-enoate = NH3 + H+ + Cl- + 2-keto-4-pentenoate
- ModelSEED: H2O + L-2-Amino-4-chloropent-4-enoate = H+ + Cl- + NH4+ + 2-keto-4-pentenoate

Names: L-2-amino-4-chloropent-4-enoate chloride-lyase (deaminating); 2-oxopent-4-enoate-forming); 4.5.1.4-RXN.c; L-2-amino-4-chloro-4-pentenoate dehalogenase; L-2-amino-4-chloropent-4-enoate chloride-lyase (adding H2O; L-2-amino-4-chloropent-4-enoate chloride-lyase (adding water, deaminating, 2-oxopent-4-enoate-forming); L-2-amino-4-chloropent-4-enoate dehydrochlorinase; deaminating
EC numbers: 4.5.1.4 (L-2-amino-4-chloropent-4-enoate dehydrochlorinase)
Source identifiers: ModelSEED rxn18962, ModelSEED rxn48131
MetaNetX MNXR197247
